Abietate (cpd03627) in ModelSEED biochemistry

formula C20H29O2, charge -1, mass 301.0; SMILES CC(C)C1=CC2=CC[C@@H]3[C@](C)(CCC[C@@]3(C)C(=O)[O-])[C@H]2CC1; InChIKey RSWGJHLUYNHPMX-ONCXSQPRSA-M

Synonyms: (1R,4aR,4bR,10aR)-7-isopropyl-1,4a-dimethyl-1,2,3,4,4a,4b,5,6,10,10a-decahydrophenanthrene-1-carboxylate; 13-isopropylpodocarpa-7,13-dien-15-oic acid; 7,13-abietadien-18-oic acid; AbA; Abietic acid; abieta-7,13-dien-18-oate; abieta-7,13-diene-18-oate; abietic acid

KEGG C06087; MetaCyc CPD-8694; ChEBI 35680

Formed in:
- Pimaradiene => Abietate (rxn03451)
- Abietal => Abietate (rxn04230, EC 1.2.1.74)
- NADPH + O2 + Abietal => H2O + NADP + Abietate (rxn24969, EC 1.14.13.-)
- H2O + NAD + Abietal => NADH + 2 H+ + Abietate (rxn39690, EC 1.2.1.74)
- O2 + Abietal + Reduced flavin <=> H2O + 2 H+ + Abietate + Flavin (rxn44228)
- 2 O2 + Abietol + 2 Reduced flavin <=> 3 H2O + 3 H+ + Abietate + 2 Flavin (rxn46395)
- 2 O2 + Abietol + 2 reduced [NADPH--hemoprotein reductase] <=> 3 H2O + 3 H+ + Abietate + 2 oxidized [NADPH--hemoprotein reductase] (rxn49752)
- O2 + Abietal + reduced [NADPH--hemoprotein reductase] <=> H2O + 2 H+ + Abietate + oxidized [NADPH--hemoprotein reductase] (rxn54184)